methanogenesis from tetramethylammonium

Organisms with evidence: Methanococcoides sp. NaT1
Source: MetaCyc
The source copy stores no step order; order and directions below are inferred from shared metabolites.

Steps:
1. a [methyl-(Co(III) tetramethylammonium-specific corrinoid protein] + coenzyme M => methyl-CoM + a [Co(I) tetramethylammonium-specific corrinoid protein] + H+ (EC 2.1.1.253; RXN-8133)
   enzyme: methylcobamide:CoM methyltransferase, gene not recorded
   enzyme: methylcobamide:CoM methyltransferase [Methanococcoides sp. NaT1], encoded by mtqA
   follows step 2
2. tetramethylammonium + a [Co(I) tetramethylammonium-specific corrinoid protein] + H+ => a [methyl-(Co(III) tetramethylammonium-specific corrinoid protein] + trimethylamine (EC 2.1.1.252; RXN-8132)
   enzyme: tetramethylammonium methyltransferase, gene not recorded
   enzyme: tetramethylammonium methyltransferase [Methanococcoides sp. NaT1], encoded by mtqB

Genes (2): mtqA, mtqB

Identifier: PWY-5261
Pathway class: Methanogenesis
Expected taxonomic range: Euryarchaeota
